A drug group

Class
- Metabolizing enzyme substrate

Name of this drug group: ACHE substrate
KEGG drug group DG02974

Members
- Acetylcholine
- C01996  Acetylcholine
- D00999  Acetylcholine chloride (JP18/USP/INN)  <JP/US>
